Pathway figure: Head-to-Head Comparison of Anti-Inflammatory Performance of Known Natural Products In Vitro
Paper: Head-to-Head Comparison of Anti-Inflammatory Performance of Known Natural Products In Vitro. Iris E. Allijn, et al. PLoS One. 2016;11(5):e0155325. PMC4862632, F1
Candidate Homo sapiens genes, from OCR of the figure and alias matching: EGF, TRADD, TLR4, MYD88, TRAF2, CASP8, RELA, 108348016, CASP3, STAT3, EGFR, CRP, MMP9

Caption: Five important processes in inflammation are combined into one interconnected pathway network. (TNF-α, green) TNF-α is part of the very extensive NF-κβ pathway []. TNF-α starts multiple signaling cascades by recruiting the tumor necrosis factor receptor 1 (TNFR1), which is subsequently recruiting the TNFR1 associated death domain (TRADD) []. TRADD on one side activates the caspase cascade which leads to apoptosis and ROS production []. On the other side, the core component complex IKKα/β (Iκα/β kinase) of the NF-κβ pathway is activated. The β part subsequently phosphorylates Iκβ which in turn activates NF-κβ []. This leads to translocation of NF-κβ dimers to the nucleus and upregulation of (among others) IL-6, IL-8, TNF-α, and manganese superoxide dismutase (Mn-SOD) [–]. (IL-6, pink) IL-6 is an important activator of the Janus kinase signal transducer and an activator of transcription []. The JAK/Stat pathway is involved in the upregulation of pro-inflammatory cytokines in inflammation, cell proliferation and tumorigenesis [,]. IL-6 binds to the IL-6 receptor (IL-6R), which in turn associates with the gp130 protein complex on the cell membrane and phosphorylates JAK. Only a few cell types express the IL-6R on the cell membrane, however, all cells have a soluble form of this receptor (sIL-6R) and the gp130 dimer, meaning that JAK/Stat signaling can be activated in essentially all cell types. The complexation of IL-6 with gp130 and consequently the phosphorylation of Stat3 is needed for a controlled inflammatory response [,]. Activated Stat3 dimerizes and translocates to the nucleus, where (among others) c-Myc and c-reactive protein (CRP) are upregulated []. Furthermore, activated Stat3 stimulates NF-κβ [] and the Ras oncogene which is important in both the development of cancer [,] and stimulation of inflammation []. (IL-8, yellow) IL-8 is a pro-inflammatory chemokine whose expression is primarily regulated by NF-κβ. IL-8 binds to G-coupled protein receptor CXCR1/2, which in turn stimulates the Ras oncogene and promotes the nuclear translocation of Stat3 []. It is the most powerful human neutrophil chemoattractant and stimulates tumor growth. Furthermore, TNF-α and ROS are potent inducers of IL-8 production []. (ROS, blue) At an inflammatory site, ROS (which include superoxide radicals, nitric oxide and hydrogen peroxide []) are produced continuously (the oxidative burst) as one of the first lines of attack against pathogens []. ROS production is vital in acute inflammation, however, a too high production of ROS can cause DNA repair failure [] and modifications in proteins [], and are carcinogenic []. Intracellularly, most ROS are produced by the mitochondrial electron transport chain (ETC), which is also stimulated in response to TNF-α []. These ROS are important for apoptosis as well as cell maintenance, but also stimulate NF-κβ, inflammation and cancer []. ROS can also activate platelets []. (Platelets, orange) Platelets are derived from megakaryocytes, do not have a nucleus and are essential for hemostasis and thrombosis. However, platelets are also loaded with immune modulators, and can drive the inflammatory response. Platelets express NADPH oxidase (NOX) and are an important source of ROS []. Upon activation by thrombin or ROS, α-granules are secreted which contain (among others) fibrinogen, P-selectin and EGF (15)⁠. f = fibrinogen, Psel = P-selectin, EGF = endothelial growth factor, α = α-granules, β3 = β-integrin receptors, LPS = lipopolysaccharide, Plt = platelet, Nu = nucleus.
